Reaction: 2 S-Adenosyl-L-methionine + Coproporphyrinogen III <-> 2 L-Methionine + 2 CO2 + 2 5'-Deoxyadenosine + Protoporphyrinogen IX (SABIO-RK)